MNXR134225: peroxidase, putative

Reaction: 2-phenylacetamide = L-phenylalanine
Not balanced or not checked.
Compounds:
- 2-phenylacetamide (MNXM2073; chebi:16562), C8H9NO, charge 0, SMILES NC(=O)CC1=CC=CC=C1
- L-phenylalanine (MNXM741664; chebi:58095), C9H11NO2, charge 0, SMILES [NH3+][C@@H](CC1=CC=CC=C1)C(=O)[O-]
EC numbers: 1.11.1.7 (peroxidase)

The same reaction in each source database:
- BiGG AOP: 2 Phenylacetamide C8H9NO = L-Phenylalanine
- ModelSEED rxn00496 (peroxidase, putative; Donor:hydrogen-peroxide oxidoreductase; R_R00698_c): L-Phenylalanine = 2-Phenylacetamide
